RHEA:72355: dehydroepiandrosterone 3-sulfate(out) + glutarate(in) = dehydroepiandrosterone 3-sulfate(in) + glutarate(out)

Left side:
- dehydroepiandrosterone 3-sulfate [dehydroepiandrosterone sulfate(1−)] (outside): CHEBI:57905; formula C19H27O5S, charge -1; SMILES C[C@]12CC[C@H](OS(=O)(=O)[O-])CC1=CC[C@@H]1[C@@H]2CC[C@]2(C)C(=O)CC[C@@H]12
- glutarate [glutarate(2−)] (inside): CHEBI:30921; formula C5H6O4, charge -2; SMILES O=C([O-])CCCC(=O)[O-]
Right side:
- dehydroepiandrosterone 3-sulfate [dehydroepiandrosterone sulfate(1−)] (inside): CHEBI:57905; formula C19H27O5S, charge -1; SMILES C[C@]12CC[C@H](OS(=O)(=O)[O-])CC1=CC[C@@H]1[C@@H]2CC[C@]2(C)C(=O)CC[C@@H]12
- glutarate [glutarate(2−)] (outside): CHEBI:30921; formula C5H6O4, charge -2; SMILES O=C([O-])CCCC(=O)[O-]
Reaction SMILES (left to right): [H][C@@]12CC=C3C[C@@H](OS(=O)(=O)[O-])CC[C@]3(C)[C@@]1([H])CC[C@]1(C)C(=O)CC[C@@]21[H].O=C([O-])CCCC(=O)[O-]>>[H][C@@]12CC=C3C[C@@H](OS(=O)(=O)[O-])CC[C@]3(C)[C@@]1([H])CC[C@]1(C)C(=O)CC[C@@]21[H].O=C([O-])CCCC(=O)[O-]
Status: approved, transport across a membrane, chemically balanced.
Specific form of: dehydroepiandrosterone 3-sulfate(out) + a dicarboxylate(in) = dehydroepiandrosterone 3-sulfate(in) + a dicarboxylate(out) (RHEA:72451)

Enzymes curated in Swiss-Prot (13 proteins, 9 organisms):
- Equus caballus (Horse): SLC22A24, Steroid transmembrane transporter SLC22A24 (A0A3Q2IDB4; by similarity)
- Homo sapiens (Human): SLC22A24, Steroid transmembrane transporter SLC22A24 (Q8N4F4; curator inference; PMID:31553721); SLC22A8, Organic anion transporter 3 (Q8TCC7; curator inference; PMID:11306713)
- Macaca fascicularis (Crab-eating macaque) (Cynomolgus monkey): SLC22A8, Organic anion transporter 3 (Q4W8A2; by similarity)
- Microcebus murinus (Gray mouse lemur) (Lemur murinus): SLC22A24, Steroid transmembrane transporter SLC22A24 (A0A8B7HA97; by similarity)
- Mus musculus (Mouse): Slc22a8, Organic anion transporter 3 (O88909; curator inference; PMID:21325432)
- Oryctolagus cuniculus (Rabbit): SLC22A24, Steroid transmembrane transporter SLC22A24 (G1SZD9; by similarity); SLC22A8, Organic anion transporter 3 (Q8HY24; by similarity)
- Pongo abelii (Sumatran orangutan) (Pongo pygmaeus abelii): SLC22A8, Organic anion transporter 3 (Q5R9C4; by similarity); SLC22A24, Steroid transmembrane transporter SLC22A24 (Q5RC45; by similarity)
- Rattus norvegicus (Rat): Slc22a24, Steroid transmembrane transporter SLC22A24 (Q76M99; by similarity); Slc22a8, Organic anion transporter 3 (Q9R1U7; by similarity)
- Sus scrofa (Pig): SLC22A8, Organic anion transporter 3 (Q70BM6; by similarity)

Literature: PMID:31553721
